Pathway figure: Model for the SUP-35–SUP-37 pathway controlling pharyngeal development
Paper: A Regulatory Module Controlling Pharyngeal Development and Function in Caenorhabditis elegans. David S. Fay, et al. Genetics. 2012 Jul;191(3):827-843. PMC3389978, F10
Possible Caenorhabditis elegans genes, matched automatically to the figure's text: efl-1, hcf-1, lin-35, ubc-18, sup-37, sup-35, pha-1, sup-36
